Itga3: innate immunity interactions
Curated in InnateDB. Organism: Mus musculus.

Itgb1 interacts with Itga3 (physical association). coimmunoprecipitation, endothelial cell, aortic endothelial cell line, PMID 15181153